Organism: Kocuria rhizophila (strain ATCC 9341 / DSM 348 / NBRC 103217 / DC2201)

Member: D-alanine--D-alanine ligase, gene ddl (KRH_10370), UniProt B2GFL1, EC 6.3.2.4
  2 D-alanine + ATP = D-alanyl-D-alanine + ADP + phosphate + H(+) [RHEA:11224]
  Cofactors: Mg(2+), Mn(2+)
  Location: Cytoplasm
  Evidence for the pathway: by sequence model
Member: Phospho-N-acetylmuramoyl-pentapeptide-transferase, gene mraY (KRH_14850), UniProt B2GJQ1, EC 2.7.8.13
  UDP-N-acetyl-alpha-D-muramoyl-L-alanyl-gamma-D-glutamyl-meso-2,6-diaminopimeloyl-D-alanyl-D-alanine + di-trans,octa-cis-undecaprenyl phosphate = di-trans,octa-cis-undecaprenyl diphospho-N-acetyl-alpha-D-muramoyl-L-alanyl-D-glutamyl-meso-2,6-diaminopimeloyl-D-alanyl-D-alanine + UMP [RHEA:28386]
  Cofactors: Mg(2+)
  Location: Cell membrane; Multi-pass membrane protein
  Function: Catalyzes the initial step of the lipid cycle reactions in the biosynthesis of the cell wall peptidoglycan: transfers peptidoglycan precursor phospho-MurNAc-pentapeptide from UDP-MurNAc-pentapeptide onto the lipid carrier undecaprenyl phosphate, yielding undecaprenyl-pyrophosphoryl-MurNAc-pentapeptide, known as lipid I.
  Evidence for the pathway: by sequence model

Pathway: peptidoglycan biosynthesis (cell wall biogenesis) in Kocuria rhizophila (strain ATCC 9341 / DSM 348 / NBRC 103217 / DC2201).
